Fructan biosynthesis

Source: MetaCrop pathway diagram (crop plants)
Compartment: vacuole

Processes:
1. 2 sucrose <=> D-glucose + 1(F)-beta-D-fructosylsucrose
   catalysed by: sucrose:sucrose fructosyltransferase (EC 2.4.1.99)
2. D-glucose + bifurcose <=> sucrose + 1(F)-beta-D-fructosylsucrose
   catalysed by: levansucrase (EC 2.4.1.10)
3. sucrose + 1(F)-beta-D-fructosylsucrose <=> neokestose
   catalysed by: 2.4.1.-
4. [beta-D-fructosyl-(2→1)-]m + [beta-D-fructosyl-(2→1)-]n <=> [beta-D-fructosyl-(2→1)-]m-1 + [beta-D-fructosyl-(2→1)-]n+1
   catalysed by: 2,1-fructan:2,1-fructan 1-fructosyltransferase (EC 2.4.1.100)
